Organism: Mus musculus

Receptors in cell-cell communication lists:
1. Slc27a5 (Long-chain fatty acid transport protein 5): listed by MEBOCOST; metabolite transporter

Ligand: Stearic acid